TRAIL  signaling
Signed pathway graph from Reactome. Organism: Homo sapiens.
Genes (6): CASP10, CASP8, CFLAR, FADD, TNFRSF10B, TNFSF10

TRAIL receptor-2:TRAIL complex is a complex of TNFSF10, TNFRSF10B
TRAIL receptor-2:TRAIL Trimer is a complex of TRAIL receptor-2:TRAIL complex
TRAIL:TRAIL receptor-2:FADD complex is a complex of CFLAR, TRAIL receptor-2:TRAIL Trimer, FADD
TRAIL:TRAIL receptor-2 Trimer:FADD:Caspase-8 precursor complex is a complex of TRAIL:TRAIL receptor-2:FADD complex, CASP8
TRAIL:TRAIL receptor-2 Trimer:FADD:Caspase-10 precursor complex is a complex of CASP10, TRAIL:TRAIL receptor-2:FADD complex